# Nalorphine (INN)
KEGG drug D08247

## Properties
Formula: C19H21NO3
Exact mass: 311.1521
Mol weight: 311.37

## Efficacy
Antidote (morphine), Opioid receptor agonist/antagonist

## Targets
OPRM1
OPRK1

## Class
Analgesic
DG01586  Opioid receptor antagonist

## Classification
Anatomical Therapeutic Chemical (ATC) classification > V VARIOUS > V03 ALL OTHER THERAPEUTIC PRODUCTS > V03A ALL OTHER THERAPEUTIC PRODUCTS > V03AB Antidotes > V03AB02 Nalorphine
Drug groups > Analgesic > DG01586  Opioid receptor antagonist > DG01151  Nalorphine
Target-based classification of drugs > G Protein-coupled receptors > Rhodopsin family > Opioid > OPRM1
Target-based classification of drugs > G Protein-coupled receptors > Rhodopsin family > Opioid > OPRK1
Narcotics and psychotropics in Japan [br08308.html] > Narcotics by Control Act Article 2 Table 1 (76 substances)

## Comment
Same as: C11787
ATC code: V03AB02
Chemical structure group: DG01151

## Cross-references
CAS: 62-67-9
PubChem: 96024935
ChEBI: 7458
LigandBox: D08247
NIKKAJI: J4.825I
